Pathway: Microbial metabolism in diverse environments (part 3 of 14)
KEGG reference pathway map01120

## Benzoate degradation, benzoate => catechol / methylbenzoate => methylcatechol (module M00551)
(1) Benzoate <=> (1R,6S)-1,6-Dihydroxycyclohexa-2,4-diene-1-carboxylate. Reaction R05621: Benzoate + NADH + H+ + Oxygen <=> (1R,6S)-1,6-Dihydroxycyclohexa-2,4-diene-1-carboxylate + NAD+ [EC 1.14.12.10]. Catalysed by benzoate/toluate 1,2-dioxygenase subunit alpha (benA-xylX, K05549); benzoate/toluate 1,2-dioxygenase subunit beta (benB-xylY, K05550); benzoate/toluate 1,2-dioxygenase reductase component (benC-xylZ, K05784).
(2) (1R,6S)-1,6-Dihydroxycyclohexa-2,4-diene-1-carboxylate <=> Catechol. Reaction R00813: (1R,6S)-1,6-Dihydroxycyclohexa-2,4-diene-1-carboxylate + NAD+ <=> Catechol + NADH + CO2 + H+ [EC 1.3.1.25]. Catalysed by dihydroxycyclohexadiene carboxylate dehydrogenase (benD-xylL, K05783).
(3) New starting compound: Toluate <=> cis-1,2-Dihydroxy-4-methylcyclohexa-3,5-diene-1-carboxylate. Reaction R05290: Toluate + Oxygen + NADH + H+ <=> cis-1,2-Dihydroxy-4-methylcyclohexa-3,5-diene-1-carboxylate + NAD+ [EC 1.14.12.-]. Catalysed by benzoate/toluate 1,2-dioxygenase subunit alpha (benA-xylX, K05549); benzoate/toluate 1,2-dioxygenase subunit beta (benB-xylY, K05550); benzoate/toluate 1,2-dioxygenase reductase component (benC-xylZ, K05784).
(4) cis-1,2-Dihydroxy-4-methylcyclohexa-3,5-diene-1-carboxylate <=> 4-Methylcatechol. Reaction R05292: cis-1,2-Dihydroxy-4-methylcyclohexa-3,5-diene-1-carboxylate + NAD+ <=> 4-Methylcatechol + CO2 + NADH + H+ [EC 1.3.1.67]. Catalysed by dihydroxycyclohexadiene carboxylate dehydrogenase (benD-xylL, K05783).
(5) New starting compound: o-Toluate <=> 1,2-Dihydroxy-6-methylcyclohexa-3,5-dienecarboxylate. Reaction R05428: o-Toluate + Oxygen + NADH + H+ <=> 1,2-Dihydroxy-6-methylcyclohexa-3,5-dienecarboxylate + NAD+ [EC 1.14.12.-]. Catalysed by benzoate/toluate 1,2-dioxygenase subunit alpha (benA-xylX, K05549); benzoate/toluate 1,2-dioxygenase subunit beta (benB-xylY, K05550); benzoate/toluate 1,2-dioxygenase reductase component (benC-xylZ, K05784).
(6) 1,2-Dihydroxy-6-methylcyclohexa-3,5-dienecarboxylate <=> 2,3-Dihydroxytoluene. Reaction R05314: 1,2-Dihydroxy-6-methylcyclohexa-3,5-dienecarboxylate + NAD+ <=> 2,3-Dihydroxytoluene + NADH + CO2 + H+ [EC 1.3.1.68]. Catalysed by dihydroxycyclohexadiene carboxylate dehydrogenase (benD-xylL, K05783).
(7) New starting compound: m-Methylbenzoate <=> 1,6-Dihydroxy-5-methylcyclohexa-2,4-dienecarboxylate. Reaction R05665: m-Methylbenzoate + NADH + Oxygen + H+ <=> 1,6-Dihydroxy-5-methylcyclohexa-2,4-dienecarboxylate + NAD+ [EC 1.14.12.-]. Catalysed by benzoate/toluate 1,2-dioxygenase subunit alpha (benA-xylX, K05549); benzoate/toluate 1,2-dioxygenase subunit beta (benB-xylY, K05550); benzoate/toluate 1,2-dioxygenase reductase component (benC-xylZ, K05784).
(8) 1,6-Dihydroxy-5-methylcyclohexa-2,4-dienecarboxylate <=> 2,3-Dihydroxytoluene. Reaction R05309: 1,6-Dihydroxy-5-methylcyclohexa-2,4-dienecarboxylate + NAD+ <=> 2,3-Dihydroxytoluene + CO2 + NADH + H+ [EC 1.3.1.-]. Catalysed by dihydroxycyclohexadiene carboxylate dehydrogenase (benD-xylL, K05783).

## Methanogenesis, CO2 => methane (module M00567)
(1) CO2 <=> Formylmethanofuran. Reaction R03015: Formylmethanofuran + 2 Oxidized ferredoxin + H2O <=> Methanofuran + 2 Reduced ferredoxin + CO2 + 2 H+ [EC 1.2.7.12]. Catalysed by formylmethanofuran dehydrogenase subunit A (fwdA, fmdA, K00200); formylmethanofuran dehydrogenase subunit B (fwdB, fmdB, K00201); formylmethanofuran dehydrogenase subunit C (fwdC, fmdC, K00202); formylmethanofuran dehydrogenase subunit D (fwdD, fmdD, K00203); 4Fe-4S ferredoxin (fwdH, K00204); 4Fe-4S ferredoxin (fwdF, fmdF, K00205); 4Fe-4S ferredoxin (fwdG, K11260); formylmethanofuran dehydrogenase subunit E (fwdE, fmdE, K11261).
(2) Formylmethanofuran <=> 5-Formyl-5,6,7,8-tetrahydromethanopterin. Reaction R03390: Formylmethanofuran + 5,6,7,8-Tetrahydromethanopterin <=> Methanofuran + 5-Formyl-5,6,7,8-tetrahydromethanopterin [EC 2.3.1.101]. Catalysed by formylmethanofuran--tetrahydromethanopterin N-formyltransferase (ftr, K00672).
(3) 5-Formyl-5,6,7,8-tetrahydromethanopterin <=> 5,10-Methenyltetrahydromethanopterin. Reaction R03464: 5,10-Methenyltetrahydromethanopterin + H2O <=> 5-Formyl-5,6,7,8-tetrahydromethanopterin + H+ [EC 3.5.4.27]. Catalysed by methenyltetrahydromethanopterin cyclohydrolase (mch, K01499).
(4) 5,10-Methenyltetrahydromethanopterin => 5,10-Methylenetetrahydromethanopterin. Reaction R04456: 5,10-Methylenetetrahydromethanopterin + Coenzyme F420 + H+ <=> 5,10-Methenyltetrahydromethanopterin + Reduced coenzyme F420 [EC 1.5.98.1]. Catalysed by methylenetetrahydromethanopterin dehydrogenase (mtd, K00319). Alternatively: Reaction R04455: 5,10-Methenyltetrahydromethanopterin + Hydrogen <=> 5,10-Methylenetetrahydromethanopterin + H+ [EC 1.12.98.2]. Catalysed by 5,10-methenyltetrahydromethanopterin hydrogenase (hmd, K13942).
(5) 5,10-Methylenetetrahydromethanopterin <=> 5-Methyl-5,6,7,8-tetrahydromethanopterin. Reaction R04464: 5,10-Methylenetetrahydromethanopterin + Reduced coenzyme F420 <=> 5-Methyl-5,6,7,8-tetrahydromethanopterin + Coenzyme F420 [EC 1.5.98.2]. Catalysed by 5,10-methylenetetrahydromethanopterin reductase (mer, K00320).
(6) 5-Methyl-5,6,7,8-tetrahydromethanopterin + Coenzyme M => 2-(Methylthio)ethanesulfonate. Reaction R04347: 5-Methyl-5,6,7,8-tetrahydromethanopterin + Coenzyme M + 2 Sodium cation(side 1) <=> 5,6,7,8-Tetrahydromethanopterin + 2-(Methylthio)ethanesulfonate + 2 Sodium cation(side 2) [EC 7.2.1.4]. Catalysed by tetrahydromethanopterin S-methyltransferase subunit A (mtrA, K00577); tetrahydromethanopterin S-methyltransferase subunit B (mtrB, K00578); tetrahydromethanopterin S-methyltransferase subunit C (mtrC, K00579); tetrahydromethanopterin S-methyltransferase subunit D (mtrD, K00580); tetrahydromethanopterin S-methyltransferase subunit E (mtrE, K00581); tetrahydromethanopterin S-methyltransferase subunit F (mtrF, K00582); tetrahydromethanopterin S-methyltransferase subunit G (mtrG, K00583); tetrahydromethanopterin S-methyltransferase subunit H (mtrH, K00584).
(7) 2-(Methylthio)ethanesulfonate + Coenzyme B <=> Methane + Coenzyme M 7-mercaptoheptanoylthreonine-phosphate heterodisulfide. Reaction R04541: Coenzyme B + 2-(Methylthio)ethanesulfonate <=> Coenzyme M 7-mercaptoheptanoylthreonine-phosphate heterodisulfide + Methane [EC 2.8.4.1]. Catalysed by methyl-coenzyme M reductase alpha subunit (mcrA, K00399); methyl-coenzyme M reductase beta subunit (mcrB, K00401); methyl-coenzyme M reductase gamma subunit (mcrG, K00402).
(8) Coenzyme M 7-mercaptoheptanoylthreonine-phosphate heterodisulfide <=> Coenzyme B + Coenzyme M. Reaction R11931: Coenzyme B + Coenzyme M + 2 Oxidized ferredoxin <=> Coenzyme M 7-mercaptoheptanoylthreonine-phosphate heterodisulfide + 2 Reduced ferredoxin + 2 H+ [EC 1.8.7.3]. Catalysed by heterodisulfide reductase subunit A2 (hdrA2, K03388); heterodisulfide reductase subunit B2 (hdrB2, K03389); heterodisulfide reductase subunit C2 (hdrC2, K03390); heterodisulfide reductase subunit A1 (hdrA1, K22480); heterodisulfide reductase subunit B1 (hdrB1, K22481); heterodisulfide reductase subunit C1 (hdrC1, K22482). Alternatively: Reaction R04540: Coenzyme M 7-mercaptoheptanoylthreonine-phosphate heterodisulfide + Dihydromethanophenazine <=> Coenzyme B + Coenzyme M + Methanophenazine [EC 1.8.98.1]. Catalysed by heterodisulfide reductase subunit D (hdrD, K08264); heterodisulfide reductase subunit E (hdrE, K08265). Alternatively: Reaction R11928: Coenzyme B + Coenzyme M + 2 Coenzyme F420 + 2 Reduced ferredoxin + 2 H+ <=> Coenzyme M 7-mercaptoheptanoylthreonine-phosphate heterodisulfide + 2 Reduced coenzyme F420 + 2 Oxidized ferredoxin [EC 1.8.98.4]. Catalysed by heterodisulfide reductase subunit A2 (hdrA2, K03388); heterodisulfide reductase subunit B2 (hdrB2, K03389); heterodisulfide reductase subunit C2 (hdrC2, K03390). Alternatively: Reaction R11943: Coenzyme B + Coenzyme M + 2 Reduced ferredoxin + 2 H+ <=> Coenzyme M 7-mercaptoheptanoylthreonine-phosphate heterodisulfide + 2 Oxidized ferredoxin + 2 Hydrogen [EC 1.8.98.5]. Catalysed by heterodisulfide reductase subunit A2 (hdrA2, K03388); heterodisulfide reductase subunit B2 (hdrB2, K03389); heterodisulfide reductase subunit C2 (hdrC2, K03390); F420-non-reducing hydrogenase large subunit (mvhA, vhuA, K14126); F420-non-reducing hydrogenase iron-sulfur subunit (mvhD, vhuD, K14127); F420-non-reducing hydrogenase small subunit (mvhG, vhuG, K14128). Alternatively: Reaction R11944: Coenzyme B + Coenzyme M + 2 Reduced ferredoxin + 2 CO2 + 2 H+ <=> Coenzyme M 7-mercaptoheptanoylthreonine-phosphate heterodisulfide + 2 Oxidized ferredoxin + 2 Formate [EC 1.8.98.6]. Catalysed by formate dehydrogenase (coenzyme F420) beta subunit (fdhB, K00125); heterodisulfide reductase subunit A2 (hdrA2, K03388); heterodisulfide reductase subunit B2 (hdrB2, K03389); heterodisulfide reductase subunit C2 (hdrC2, K03390); F420-non-reducing hydrogenase iron-sulfur subunit (mvhD, vhuD, K14127); formate dehydrogenase (coenzyme F420) alpha subunit (fdhA, K22516).

## Nicotine degradation, pyridine pathway, nicotine => 2,6-dihydroxypyridine/succinate semialdehyde (module M00810)
(1) Nicotine <=> (S)-6-Hydroxynicotine. Reaction R02860: Nicotine + Acceptor + H2O <=> (S)-6-Hydroxynicotine + Reduced acceptor [EC 1.5.99.4]. Catalysed by nicotine dehydrogenase subunit A (ndhA, K19818); nicotine dehydrogenase subunit B (ndhB, K19819); nicotine dehydrogenase subunit C (ndhC, K19820).
(2) (S)-6-Hydroxynicotine <=> 5-(6-Hydroxypyridin-3-yl)-1-methyl-3,4-dihydro-2H-pyrrol-1-ium. Reaction R13642: (S)-6-Hydroxynicotine + Oxygen <=> 5-(6-Hydroxypyridin-3-yl)-1-methyl-3,4-dihydro-2H-pyrrol-1-ium + Hydrogen peroxide. Catalysed by (S)-6-hydroxynicotine oxidase (nctB, 6-hlno, K19826).
(3) New starting compound: (R)-Nicotine <=> (R)-6-Hydroxynicotine. Reaction R07946: (R)-Nicotine + Acceptor + H2O <=> (R)-6-Hydroxynicotine + Reduced acceptor [EC 1.5.99.4]. Catalysed by nicotine dehydrogenase subunit A (ndhA, K19818); nicotine dehydrogenase subunit B (ndhB, K19819); nicotine dehydrogenase subunit C (ndhC, K19820).
(4) (R)-6-Hydroxynicotine <=> 5-(6-Hydroxypyridin-3-yl)-1-methyl-3,4-dihydro-2H-pyrrol-1-ium. Reaction R13644: (R)-6-Hydroxynicotine + Oxygen <=> 5-(6-Hydroxypyridin-3-yl)-1-methyl-3,4-dihydro-2H-pyrrol-1-ium + Hydrogen peroxide. Catalysed by (R)-6-hydroxynicotine oxidase (6-hdno, K19890).
(5) 5-(6-Hydroxypyridin-3-yl)-1-methyl-3,4-dihydro-2H-pyrrol-1-ium => 6-Hydroxypseudooxynicotine. Reaction R13643: 5-(6-Hydroxypyridin-3-yl)-1-methyl-3,4-dihydro-2H-pyrrol-1-ium + H2O <=> 6-Hydroxypseudooxynicotine [EC 1.5.3.5, 1.5.3.6]. Enzyme: (S)-6-hydroxynicotine oxidase.
(6) 6-Hydroxypseudooxynicotine <=> 2,6-Dihydroxypseudooxynicotine. Reaction R07514: 6-Hydroxypseudooxynicotine + Acceptor + H2O <=> 2,6-Dihydroxypseudooxynicotine + Reduced acceptor [EC 1.5.99.14]. Catalysed by 6-hydroxypseudooxynicotine dehydrogenase subunit alpha (kdhA, K19185); 6-hydroxypseudooxynicotine dehydrogenase subunit beta (kdhB, K19186); 6-hydroxypseudooxynicotine dehydrogenase subunit gamma (kdhL, K19187).
(7) 2,6-Dihydroxypseudooxynicotine <=> 2,6-Dihydroxypyridine + 4-Methylaminobutyrate. Reaction R07515: 2,6-Dihydroxypseudooxynicotine + H2O <=> 2,6-Dihydroxypyridine + 4-Methylaminobutyrate [EC 3.7.1.19]. Catalysed by 2,6-dihydroxypseudooxynicotine hydrolase (dhponh, K19188).
(8) 4-Methylaminobutyrate <=> Succinate semialdehyde. Reaction R10101: 4-Methylaminobutyrate + Oxygen + H2O <=> Succinate semialdehyde + Methylamine + Hydrogen peroxide [EC 1.5.3.21]. Catalysed by 4-methylaminobutanoate oxidase (methylamine-forming) (mao, K20155).

## Methanogenesis, acetate => methane (module M00357)
(1) Acetate <=> Acetyl phosphate. Reaction R00315: ATP + Acetate <=> ADP + Acetyl phosphate [EC 2.7.2.1, 2.7.2.15]. Catalysed by acetate kinase (ackA, K00925).
(2) Acetyl phosphate <=> Acetyl-CoA. Reaction R00230: Acetyl-CoA + Orthophosphate <=> CoA + Acetyl phosphate [EC 2.3.1.8]. Catalysed by phosphate acetyltransferase (pta, K00625); phosphate acetyltransferase (pta, K13788); putative phosphotransacetylase (K15024).
Alternative to steps 1-2: Acetate <=> Acetyl-CoA. Reaction R00235: ATP + Acetate + CoA <=> AMP + Diphosphate + Acetyl-CoA [EC 6.2.1.1]. Catalysed by acetyl-CoA synthetase (ACSS1_2, acs, K01895); acetate/butyrate---CoA ligase (AAE7, ACN1, K01913).
(3) Acetyl-CoA <=> 5-Methyl-5,6,7,8-tetrahydromethanopterin. Reaction R09096: Acetyl-CoA + 5,6,7,8-Tetrahydromethanopterin <=> CoA + 5-Methyl-5,6,7,8-tetrahydromethanopterin + CO. Catalysed by acetyl-CoA decarbonylase/synthase, CODH/ACS complex subunit beta (cdhC, K00193); acetyl-CoA decarbonylase/synthase, CODH/ACS complex subunit delta (cdhD, acsD, K00194); acetyl-CoA decarbonylase/synthase, CODH/ACS complex subunit gamma (cdhE, acsC, K00197).
(4) 5-Methyl-5,6,7,8-tetrahydromethanopterin + Coenzyme M => 2-(Methylthio)ethanesulfonate. Reaction R04347 (mtrA, mtrB, mtrC, mtrD, mtrE, mtrF, mtrG, mtrH), as in step 6 of module M00567.
(5) 2-(Methylthio)ethanesulfonate + Coenzyme B <=> Methane + Coenzyme M 7-mercaptoheptanoylthreonine-phosphate heterodisulfide. Reaction R04541 (mcrA, mcrB, mcrG), as in step 7 of module M00567.
(6) Coenzyme M 7-mercaptoheptanoylthreonine-phosphate heterodisulfide <=> Coenzyme B + Coenzyme M. Reaction R11931 (hdrA2, hdrB2, hdrC2, hdrA1, hdrB1, hdrC1), as in step 8 of module M00567. Alternatively: Reaction R04540 (hdrD, hdrE), as in step 8 of module M00567. Alternatively: Reaction R11928 (hdrA2, hdrB2, hdrC2), as in step 8 of module M00567. Alternatively: Reaction R11943 (hdrA2, hdrB2, hdrC2, mvhA, mvhD, mvhG), as in step 8 of module M00567. Alternatively: Reaction R11944 (fdhB, hdrA2, hdrB2, hdrC2, mvhD, fdhA), as in step 8 of module M00567.

## Reductive acetyl-CoA pathway (Wood-Ljungdahl pathway) (module M00377)
(1) CO2 <=> CO. Reaction R07157: CO + H2O + 2 Oxidized ferredoxin <=> CO2 + 2 Reduced ferredoxin + 2 H+ [EC 1.2.7.4]. Catalysed by anaerobic carbon-monoxide dehydrogenase, CODH/ACS complex subunit alpha (cdhA, K00192); anaerobic carbon-monoxide dehydrogenase, CODH/ACS complex subunit epsilon (cdhB, K00195); anaerobic carbon-monoxide dehydrogenase iron sulfur subunit (cooF, K00196); anaerobic carbon-monoxide dehydrogenase catalytic subunit (cooS, acsA, K00198).
(2) From the substrate of step 1: CO2 <=> Formate. Reaction R00134: Formate + NADP+ <=> CO2 + NADPH + H+ [EC 1.17.1.10]. Catalysed by formate dehydrogenase (NADP+) alpha subunit (fdhA, K05299); formate dehydrogenase (NADP+) beta subunit (fdhB, K15022). Alternatively: Reaction R12754: CO2 + Hydrogen <=> Formate [EC 1.17.98.5, 1.17.98.-]. Catalysed by formate dehydrogenase (hydrogenase) / hydrogen-dependent carbon dioxide reductase (fdhF, K22015); iron hydrogenase HydA2 (hydA2, K25123); FeS-containing electron transfer protein (hycB, K25124).
(3) Formate + Tetrahydrofolate <=> 10-Formyltetrahydrofolate. Reaction R00943: Tetrahydrofolate + Formate + ATP <=> ADP + Orthophosphate + 10-Formyltetrahydrofolate [EC 6.3.4.3]. Catalysed by methylenetetrahydrofolate dehydrogenase (NADP+) / methenyltetrahydrofolate cyclohydrolase / formyltetrahydrofolate synthetase (MTHFD, K00288); formate--tetrahydrofolate ligase (fhs, K01938).
(4) 10-Formyltetrahydrofolate <=> 5,10-Methenyltetrahydrofolate. Reaction R01655: 5,10-Methenyltetrahydrofolate + H2O <=> 10-Formyltetrahydrofolate + H+ [EC 3.5.4.9]. Catalysed by methylenetetrahydrofolate dehydrogenase (NADP+) / methenyltetrahydrofolate cyclohydrolase / formyltetrahydrofolate synthetase (MTHFD, K00288); methylenetetrahydrofolate dehydrogenase (NADP+) / methenyltetrahydrofolate cyclohydrolase (folD, K01491); methenyltetrahydrofolate cyclohydrolase (fchA, K01500).
(5) 5,10-Methenyltetrahydrofolate <=> 5,10-Methylenetetrahydrofolate. Reaction R01220: 5,10-Methylenetetrahydrofolate + NADP+ <=> 5,10-Methenyltetrahydrofolate + NADPH [EC 1.5.1.5]. Catalysed by methylenetetrahydrofolate dehydrogenase (NADP+) / methenyltetrahydrofolate cyclohydrolase / formyltetrahydrofolate synthetase (MTHFD, K00288); methylenetetrahydrofolate/methylenetetrahydromethanopterin dehydrogenase (NADP+) (mtdA, K00300); methylenetetrahydrofolate dehydrogenase (NADP+) / methenyltetrahydrofolate cyclohydrolase (folD, K01491).
(6) 5,10-Methylenetetrahydrofolate <=> 5-Methyltetrahydrofolate. Reaction R07168: 5-Methyltetrahydrofolate + NAD+ <=> 5,10-Methylenetetrahydrofolate + NADH + H+ [EC 1.5.1.20, 1.5.1.54]. Catalysed by methylenetetrahydrofolate reductase (NADH) (metF, MTHFR, K00297); methionine synthase / methylenetetrahydrofolate reductase (NADH) (yitJ, K24042); methylenetetrahydrofolate reductase [NAD(P)H] (K25009).
(7) CO + 5-Methyltetrahydrofolate <=> Tetrahydrofolate + Acetyl-CoA. Reaction R02289: 5-Methyltetrahydrofolate + Co(I) corrinoid protein + H+ <=> Methyl-Co(III) corrinoid protein + Tetrahydrofolate [EC 2.1.1.258, 2.1.1.378, 2.1.1.385, 2.1.1.389]. Catalysed by 5-methyltetrahydrofolate corrinoid/iron sulfur protein methyltransferase (acsE, K15023). Then: Reaction R08433: Acetyl-CoA + Co(I) corrinoid protein + H+ <=> CO + Methyl-Co(III) corrinoid protein + CoA [EC 2.3.1.169]. Catalysed by acetyl-CoA synthase (acsB, K14138). Alternatively: Reaction R10243: Tetrahydrofolate + Acetyl-CoA <=> 5-Methyltetrahydrofolate + CoA + CO [EC 2.1.1.258, 2.3.1.169]. Catalysed by acetyl-CoA decarbonylase/synthase, CODH/ACS complex subunit delta (cdhD, acsD, K00194); acetyl-CoA decarbonylase/synthase, CODH/ACS complex subunit gamma (cdhE, acsC, K00197); acetyl-CoA synthase (acsB, K14138); 5-methyltetrahydrofolate corrinoid/iron sulfur protein methyltransferase (acsE, K15023).

## Incomplete reductive citrate cycle, acetyl-CoA => oxoglutarate (module M00620)
(1) Acetyl-CoA <=> Pyruvate. Reaction R01196 (porA, porB, porD, porC, korA, korB, vorG, por), as in step 1 of module M00173.
(2) Pyruvate <=> Oxaloacetate. Reaction R00344 (PC, pycA, pycB), as in the alternative to steps 2-3 of module M00173.
(3) Oxaloacetate <=> (S)-Malate. Reaction R00342 (mdh, MDH1, MDH2), as in step 4 of module M00173.
(4) (S)-Malate <=> Fumarate. Reaction R01082 (fumD, fumA, fumB, fumC, fumE), as in step 12 of module M00376.
(5) Fumarate <=> Succinate. Reaction R10660: Fumarate + Coenzyme M + Coenzyme B <=> Succinate + Coenzyme M 7-mercaptoheptanoylthreonine-phosphate heterodisulfide [EC 1.3.4.1]. Catalysed by fumarate reductase (CoM/CoB) subunit A (tfrA, K18209); fumarate reductase (CoM/CoB) subunit B (tfrB, K18210).
(6) Succinate <=> Succinyl-CoA. Reaction R00405 (sucD, sucC), as in step 7 of module M00173.
(7) Succinyl-CoA <=> 2-Oxoglutarate. Reaction R01197 (korA, korB, korD, korC), as in step 8 of module M00173.

## Nicotine degradation, pyrrolidine pathway, nicotine => succinate semialdehyde (module M00811)
(1) (R,S)-Nicotine <=> N-Methylmyosmine. Reaction R11175: Nicotine + 2 Ferricytochrome c <=> N-Methylmyosmine + 2 Ferrocytochrome c + 2 H+ [EC 1.4.2.2, 1.5.3.-]. Catalysed by nicotine dehydrogenase (nox, nicA2, K20169).
(2) N-Methylmyosmine => Pseudooxynicotine. Reaction R11176: N-Methylmyosmine + H2O <=> Pseudooxynicotine. Non-enzymatic.
(3) Pseudooxynicotine <=> 4-Oxo-1-(3-pyridyl)-1-butanone. Reaction R10103: Pseudooxynicotine + H2O + 2 Ferricytochrome c <=> 4-Oxo-1-(3-pyridyl)-1-butanone + Methylamine + 2 Ferrocytochrome c + 2 H+ [EC 1.4.2.3]. Catalysed by pseudooxynicotine dehydrogenase (pao, K20158).
(4) 4-Oxo-1-(3-pyridyl)-1-butanone <=> 3-Succinoylpyridine. Reaction R10105: 4-Oxo-1-(3-pyridyl)-1-butanone + NADP+ + H2O <=> 3-Succinoylpyridine + NADPH + H+ [EC 1.2.1.83]. Catalysed by 3-succinoylsemialdehyde-pyridine dehydrogenase (sap, K19700).
Alternative to steps 3-4: Pseudooxynicotine <=> 3-Succinoylpyridine. Reaction R11178: Pseudooxynicotine + H2O <=> 3-Succinoylpyridine + Methylamine. Catalysed by nicotine oxidoreductase (nicA1, K20170).
(5) 3-Succinoylpyridine <=> 6-Hydroxy-3-succinoylpyridine. Reaction R11179: 3-Succinoylpyridine + H2O + Acceptor <=> 6-Hydroxy-3-succinoylpyridine + Reduced acceptor [EC 1.5.99.-]. Catalysed by 3-succinoylpyridine monooxygenase subunit A (spmA, K20171); 3-succinoylpyridine monooxygenase subunit C (spmC, K20172).
(6) 6-Hydroxy-3-succinoylpyridine <=> 2,5-Dihydroxypyridine + Succinate semialdehyde. Reaction R09472: 6-Hydroxy-3-succinoylpyridine + 2 NADH + 2 H+ + Oxygen <=> 2,5-Dihydroxypyridine + Succinate semialdehyde + 2 NAD+ + H2O [EC 1.14.13.163]. Catalysed by 6-hydroxy-3-succinoylpyridine 3-monooxygenase (hspA, K15359); 6-hydroxy-3-succinoylpyridine 3-monooxygenase (hspB, K18276).

## Lysine degradation, bacteria, L-lysine => succinate (module M00956)
(1) L-Lysine <=> Cadaverine. Reaction R00462: L-Lysine <=> Cadaverine + CO2 [EC 4.1.1.18]. Catalysed by lysine decarboxylase (ldcC, cadA, K01582).
(2) Cadaverine <=> 5-Aminopentanal. Reaction R12214: Cadaverine + 2-Oxoglutarate <=> 5-Aminopentanal + L-Glutamate [EC 2.6.1.82]. Catalysed by putrescine aminotransferase (patA, K09251).
(3) 5-Aminopentanal <=> 5-Aminopentanoate. Reaction R12215: 5-Aminopentanal + NAD+ + H2O <=> 5-Aminopentanoate + NADH + H+ [EC 1.2.1.19]. Catalysed by aminobutyraldehyde dehydrogenase (prr, K00137).
(4) 5-Aminopentanoate <=> 5-Oxopentanoate. Reaction R02274 (gabT, davT), as in step 3 of module M00957.
(5) 5-Oxopentanoate <=> Glutarate. Reaction R02401 (gabD), as in step 4 of module M00957.
(6) Glutarate + 2-Oxoglutarate <=> (S)-2-Hydroxyglutarate + Succinate. Reaction R12216 (csiD), as in step 5 of module M00957.
(7) (S)-2-Hydroxyglutarate <=> 2-Oxoglutarate. Reaction R12217 (lhgO), as in step 6 of module M00957.

## Toluene degradation, anaerobic, toluene => benzoyl-CoA (module M00418)
(1) Toluene <=> Benzylsuccinate. Reaction R05598: Toluene + Fumarate <=> Benzylsuccinate [EC 4.1.99.11]. Catalysed by benzylsuccinate synthase alpha subunit (bssA, K07540).
(2) Benzylsuccinate <=> Benzylsuccinyl-CoA. Reaction R05588: Benzylsuccinate + Succinyl-CoA <=> Benzylsuccinyl-CoA + Succinate [EC 2.8.3.15]. Catalysed by benzylsuccinate CoA-transferase BbsE subunit (bbsE, K07543); benzylsuccinate CoA-transferase BbsF subunit (bbsF, K07544).
(3) Benzylsuccinyl-CoA <=> E-Phenylitaconyl-CoA. Reaction R05584: Benzylsuccinyl-CoA + 2 Electron-transferring flavoprotein <=> E-Phenylitaconyl-CoA + 2 Reduced electron-transferring flavoprotein [EC 1.3.8.3]. Catalysed by (R)-benzylsuccinyl-CoA dehydrogenase (bbsG, K07545).
(4) E-Phenylitaconyl-CoA <=> (2S)-[(R)-Hydroxy(phenyl)methyl]succinyl-CoA. Reaction R05599: E-Phenylitaconyl-CoA + H2O <=> (2S)-[(R)-Hydroxy(phenyl)methyl]succinyl-CoA [EC 4.2.1.180, 4.2.1.-]. Catalysed by (E)-benzylidenesuccinyl-CoA hydratase (bbsH, K07546).
(5) (2S)-[(R)-Hydroxy(phenyl)methyl]succinyl-CoA <=> (S)-2-Benzoylsuccinyl-CoA. Reaction R05575: (2S)-[(R)-Hydroxy(phenyl)methyl]succinyl-CoA + NAD+ <=> (S)-2-Benzoylsuccinyl-CoA + NADH + H+ [EC 1.1.1.429]. Catalysed by (2S)-[(R)-hydroxy(phenyl)methyl]-succinyl-CoA dehydrogenase BbsC subunit (bbsC, K07547); (2S)-[(R)-hydroxy(phenyl)methyl]-succinyl-CoA dehydrogenase BbsD subunit (bbsD, K07548).
(6) (S)-2-Benzoylsuccinyl-CoA <=> Benzoyl-CoA. Reaction R05587: (S)-2-Benzoylsuccinyl-CoA + CoA <=> Benzoyl-CoA + Succinyl-CoA [EC 2.3.1.310, 2.3.1.-]. Catalysed by benzoylsuccinyl-CoA thiolase BbsA subunit (bbsA, K07549); benzoylsuccinyl-CoA thiolase BbsB subunit (bbsB, K07550).

## F420 biosynthesis, archaea (module M00378)
(1) 5-Amino-6-(1-D-ribitylamino)uracil <=> 5-Amino-5-(4-hydroxybenzyl)-6-(D-ribitylimino)-5,6-dihydrouracil. Reaction R12161: 5-Amino-6-(1-D-ribitylamino)uracil + L-Tyrosine + S-Adenosyl-L-methionine <=> 5-Amino-5-(4-hydroxybenzyl)-6-(D-ribitylimino)-5,6-dihydrouracil + Iminoglycine + L-Methionine + 5'-Deoxyadenosine [EC 2.5.1.147]. Catalysed by FO synthase (fbiC, K11779); 5-amino-6-(D-ribitylamino)uracil---L-tyrosine 4-hydroxyphenyl transferase (cofH, K11781).
(2) 5-Amino-5-(4-hydroxybenzyl)-6-(D-ribitylimino)-5,6-dihydrouracil <=> 7,8-Didemethyl-8-hydroxy-5-deazariboflavin. Reaction R12162: 5-Amino-5-(4-hydroxybenzyl)-6-(D-ribitylimino)-5,6-dihydrouracil + S-Adenosyl-L-methionine <=> 7,8-Didemethyl-8-hydroxy-5-deazariboflavin + Ammonia + L-Methionine + 5'-Deoxyadenosine [EC 4.3.1.32]. Catalysed by FO synthase (fbiC, K11779); 7,8-didemethyl-8-hydroxy-5-deazariboflavin synthase (cofG, K11780).
(3) New starting compound: (2S)-2-Phospholactate <=> (2S)-Lactyl-2-diphospho-5'-guanosine. Reaction R09397: (2S)-2-Phospholactate + GTP <=> (2S)-Lactyl-2-diphospho-5'-guanosine + Diphosphate [EC 2.7.7.68]. Catalysed by 2-phospho-L-lactate/phosphoenolpyruvate guanylyltransferase (cofC, fbiD, K14941).
(4) (2S)-Lactyl-2-diphospho-5'-guanosine + 7,8-Didemethyl-8-hydroxy-5-deazariboflavin <=> Coenzyme F420-0. Reaction R09398: 7,8-Didemethyl-8-hydroxy-5-deazariboflavin + (2S)-Lactyl-2-diphospho-5'-guanosine <=> Coenzyme F420-0 + GMP [EC 2.7.8.28]. Catalysed by LPPG:FO 2-phospho-L-lactate transferase (cofD, K11212).
(5) Coenzyme F420-0 <=> Coenzyme F420-1. Reaction R09399: Coenzyme F420-0 + GTP + L-Glutamate <=> Coenzyme F420-1 + GDP + Orthophosphate [EC 6.3.2.31]. Catalysed by coenzyme F420-0:L-glutamate ligase / coenzyme F420-1:gamma-L-glutamate ligase (cofE, K12234); dehydro coenzyme F420 reductase / coenzyme F420-0:L-glutamate ligase / coenzyme F420-1:gamma-L-glutamate ligase (fbiB, K24998).
(6) Coenzyme F420-1 <=> Coenzyme F420. Reaction R09400: Coenzyme F420-1 + GTP + L-Glutamate <=> Coenzyme F420 + GDP + Orthophosphate [EC 6.3.2.34]. Catalysed by coenzyme F420-0:L-glutamate ligase / coenzyme F420-1:gamma-L-glutamate ligase (cofE, K12234); dehydro coenzyme F420 reductase / coenzyme F420-0:L-glutamate ligase / coenzyme F420-1:gamma-L-glutamate ligase (fbiB, K24998).

## Naphthalene degradation, naphthalene => salicylate (module M00534)
(1) Naphthalene <=> cis-1,2-Dihydronaphthalene-1,2-diol. Reaction R02968: Naphthalene + Oxygen + NADH + H+ <=> cis-1,2-Dihydronaphthalene-1,2-diol + NAD+ [EC 1.14.12.12]. Catalysed by naphthalene 1,2-dioxygenase ferredoxin component (nahAb, nagAb, K14578); naphthalene 1,2-dioxygenase subunit alpha (nahAc, ndoB, K14579); naphthalene 1,2-dioxygenase subunit beta (nahAd, ndoC, K14580); naphthalene 1,2-dioxygenase ferredoxin reductase component (nahAa, nagAa, K14581).
(2) cis-1,2-Dihydronaphthalene-1,2-diol <=> Naphthalene-1,2-diol. Reaction R04115: cis-1,2-Dihydronaphthalene-1,2-diol + NAD+ <=> Naphthalene-1,2-diol + NADH + H+ [EC 1.3.1.29]. Catalysed by cis-1,2-dihydro-1,2-dihydroxynaphthalene/dibenzothiophene dihydrodiol dehydrogenase (nahB, doxE, K14582).
(3) Naphthalene-1,2-diol <=> 2-Hydroxychromene-2-carboxylate. Reaction R04117: Naphthalene-1,2-diol + Oxygen <=> 2-Hydroxychromene-2-carboxylate [EC 1.13.11.56]. Catalysed by 1,2-dihydroxynaphthalene dioxygenase (nahC, K14583).
(4) 2-Hydroxychromene-2-carboxylate <=> trans-o-Hydroxybenzylidenepyruvate. Reaction R05137: trans-o-Hydroxybenzylidenepyruvate <=> 2-Hydroxychromene-2-carboxylate [EC 5.99.1.4]. Catalysed by 2-hydroxychromene-2-carboxylate isomerase (nahD, K14584).
(5) trans-o-Hydroxybenzylidenepyruvate <=> Salicylaldehyde. Reaction R05136: Salicylaldehyde + Pyruvate <=> trans-o-Hydroxybenzylidenepyruvate + H2O [EC 4.1.2.45]. Catalysed by trans-o-hydroxybenzylidenepyruvate hydratase-aldolase (nahE, K14585).
(6) Salicylaldehyde <=> Salicylate. Reaction R02941: Salicylaldehyde + NAD+ + H2O <=> Salicylate + NADH + H+ [EC 1.2.1.65, 1.2.1.-]. Catalysed by salicylaldehyde dehydrogenase (nahF, K00152).

## Nicotinate degradation, nicotinate => fumarate (module M00622)
(1) Nicotinate <=> 6-Hydroxynicotinate. Reaction R09473: Nicotinate + H2O + 2 Ferricytochrome <=> 6-Hydroxynicotinate + 2 Ferrocytochrome + 2 H+ [EC 1.17.2.1]. Catalysed by nicotinate dehydrogenase subunit A (nicA, K18029); nicotinate dehydrogenase subunit B (nicB, K18030).
(2) 6-Hydroxynicotinate <=> 2,5-Dihydroxypyridine. Reaction R08764: 6-Hydroxynicotinate + NADH + Oxygen + H+ <=> 2,5-Dihydroxypyridine + NAD+ + CO2 + H2O [EC 1.14.13.114]. Catalysed by 6-hydroxynicotinate 3-monooxygenase (nicC, K14974).
(3) 2,5-Dihydroxypyridine <=> N-Formylmaleamic acid. Reaction R09125: 2,5-Dihydroxypyridine + Oxygen <=> N-Formylmaleamic acid [EC 1.13.11.9]. Catalysed by 2,5-dihydroxypyridine 5,6-dioxygenase (nicX, K18028).
(4) N-Formylmaleamic acid <=> Maleamate. Reaction R09126: N-Formylmaleamic acid + H2O <=> Maleamate + Formate [EC 3.5.1.106]. Catalysed by N-formylmaleamate deformylase (nicD, K15357).
(5) Maleamate <=> Maleic acid. Reaction R03540: Maleic acid + Ammonia <=> Maleamate + H2O [EC 3.5.1.107]. Catalysed by maleamate amidohydrolase (nicF, K13995).
(6) Reaction R01087: Maleic acid <=> Fumarate [EC 5.2.1.1]. Catalysed by maleate isomerase (nicE, maiA, K01799).

## Coenzyme M biosynthesis (module M00358)
(1) Phosphoenolpyruvate <=> (2R)-O-Phospho-3-sulfolactate. Reaction R07476: (2R)-O-Phospho-3-sulfolactate <=> Sulfite + Phosphoenolpyruvate [EC 4.4.1.19]. Catalysed by phosphosulfolactate synthase (comA, K08097).
(2) (2R)-O-Phospho-3-sulfolactate <=> (2R)-3-Sulfolactate. Reaction R05789: (2R)-O-Phospho-3-sulfolactate + H2O <=> (2R)-3-Sulfolactate + Orthophosphate [EC 3.1.3.71]. Catalysed by 2-phosphosulfolactate phosphatase (comB, K05979).
(3) (2R)-3-Sulfolactate <=> 3-Sulfopyruvate. Reaction R07136: (2R)-3-Sulfolactate + NAD+ <=> 3-Sulfopyruvate + NADH + H+ [EC 1.1.1.337, 1.1.1.37]. Catalysed by malate dehydrogenase (mdh, K00024); malate dehydrogenase (MDH1, K00025); malate dehydrogenase (MDH2, K00026); L-2-hydroxycarboxylate dehydrogenase (NAD+) (comC, K05884).
(4) 3-Sulfopyruvate <=> Sulfoacetaldehyde. Reaction R05774: 3-Sulfopyruvate <=> Sulfoacetaldehyde + CO2 [EC 4.1.1.79]. Catalysed by sulfopyruvate decarboxylase subunit alpha (comD, K06034); sulfopyruvate decarboxylase subunit beta (comE, K13039); sulfopyruvate decarboxylase (comDE, K24393).
